# KDM6A (lysine demethylase 6A)

Organism: Homo sapiens
Source: CollecTRI2
Regulator class: candidate transcription cofactor
Content: signed links from curated resources and from text mining of abstracts (ExTRI2); counts in brackets are statements of an increase or a decrease

Activated targets (86):
- HOXA5 (homeobox A5): SIGNOR (2 up, 0 down); PMID 24561908
- SLC12A3 (solute carrier family 12 member 3): ExTRI2; PMID 38164755
- ZNF667 (zinc finger protein 667): ExTRI2; PMID 31804468
- PPARGC1A (PPARG coactivator 1 alpha): ExTRI2 (2 up, 0 down); PMID 26306033, 37655466, 26733201
- ARHGDIB (Rho GDP dissociation inhibitor beta): ExTRI2; PMID 34006303
- HOXA3 (homeobox A3): ExTRI2; PMID 36215227
- WNT3 (Wnt family member 3): ExTRI2; PMID 22907667
- SP7 (Sp7 transcription factor): ExTRI2 (2 up, 0 down); PMID 25920016, 28130569
- APOA1 (apolipoprotein A1): ExTRI2; PMID 29846646
- SUZ12 (SUZ12 polycomb repressive complex 2 subunit): ExTRI2; PMID 35676242
- DEPTOR (DEP domain containing MTOR interacting protein): ExTRI2; PMID 34509979
- MYOG (myogenin): ExTRI2; PMID 26999609, 26999603, 20716948
- TNFSF10 (TNF superfamily member 10): ExTRI2; PMID 25779046
- NEUROG3 (neurogenin 3): ExTRI2 (3 up, 0 down); PMID 36268511, 34633482
- PTEN (phosphatase and tensin homolog): ExTRI2 (2 up, 0 down); PMID 29551674, 32346926
- ASCL1 (achaete-scute family bHLH transcription factor 1): ExTRI2 (2 up, 0 down); PMID 36268511, 31523200, 37591951
- ATF3 (activating transcription factor 3): ExTRI2; PMID 34883214
- NEUROD2 (neuronal differentiation 2): ExTRI2 (2 up, 0 down); PMID 33253789, 34633482
- HOXA10 (homeobox A10): SIGNOR (2 up, 0 down); PMID 24561908
- CDH1 (cadherin 1): ExTRI2 (8 up, 4 down); PMID 26819089, 36941815, 34257820, 29351209, 31804468
- PDGFRA (platelet derived growth factor receptor alpha): ExTRI2; PMID 37288854
- HOXA13 (homeobox A13): SIGNOR (2 up, 0 down); PMID 24561908
- FZD10 (frizzled class receptor 10): ExTRI2; PMID 36871937
- HOXC4 (homeobox C4): SIGNOR (2 up, 0 down); PMID 24561908
- WNT10A (Wnt family member 10A): ExTRI2; PMID 36871937
- HOXB1 (homeobox B1): ExTRI2; PMID 17713478
- MGMT (O-6-methylguanine-DNA methyltransferase): ExTRI2; PMID 33337267, 37933645, 37286866
- ERN1 (endoplasmic reticulum to nucleus signaling 1): ExTRI2; PMID 33303977, 28284523
- DDIT3 (DNA damage inducible transcript 3): ExTRI2; PMID 34883214
- HOXA1 (homeobox A1): SIGNOR (2 up, 0 down); PMID 24561908
- S1PR1 (sphingosine-1-phosphate receptor 1): ExTRI2; PMID 26328764
- WWP2 (WW domain containing E3 ubiquitin protein ligase 2): ExTRI2; PMID 38166045
- NEUROD1 (neuronal differentiation 1): ExTRI2; PMID 33553483, 34633482, 37591951
- TP53 (tumor protein p53): ExTRI2 (2 up, 1 down); PMID 38164755, 32269126, 35212626
- SREBF1 (sterol regulatory element binding transcription factor 1): ExTRI2; PMID 34645609
- EED (embryonic ectoderm development): ExTRI2; PMID 35676242
- MMP11 (matrix metallopeptidase 11): ExTRI2 (2 up, 0 down); PMID 31335488
- RUNX2 (RUNX family transcription factor 2): ExTRI2 (6 up, 2 down); PMID 33368310, 25920016, 28130569, 30256410, 33298158, 37078151
- NANOG (Nanog homeobox): ExTRI2 (4 up, 0 down); PMID 35401817, 32427586, 36490339, 37768037
- LIF (LIF interleukin 6 family cytokine): ExTRI2; PMID 31615908
- UCP1 (uncoupling protein 1): ExTRI2; PMID 26306033, 26733201
- ALPP (alkaline phosphatase, placental): ExTRI2 (2 up, 0 down); PMID 33368310
- KLF4 (KLF transcription factor 4): ExTRI2 (4 up, 0 down); PMID 32427586, 35401817, 36490339, 37768037
- CCR4 (C-C motif chemokine receptor 4): ExTRI2; PMID 34588217
- IL6 (interleukin 6): ExTRI2 (4 up, 1 down); PMID 28284523, 32346926, 28887033
- ZBTB16 (zinc finger and BTB domain containing 16): SIGNOR (2 up, 0 down); PMID 29736013
- KIF14 (kinesin family member 14): ExTRI2 (2 up, 0 down); PMID 31139021
- NTRK1 (neurotrophic receptor tyrosine kinase 1): ExTRI2 (4 up, 0 down); PMID 33456567
- MAPK1 (mitogen-activated protein kinase 1): ExTRI2; PMID 38164755
- KLF10 (KLF transcription factor 10): ExTRI2; PMID 30948420
- POU5F1 (POU class 5 homeobox 1): ExTRI2 (2 up, 0 down); PMID 23272250
- MYLK (myosin light chain kinase): ExTRI2; PMID 37951955
- TCF21 (transcription factor 21): ExTRI2; PMID 37288854
- PERP (p53 apoptosis effector related to PMP22): ExTRI2; PMID 29928692
- CREB1 (cAMP responsive element binding protein 1): ExTRI2; PMID 32582541
- PRDM16 (PR/SET domain 16): ExTRI2; PMID 34824202
- HOXA11 (homeobox A11): SIGNOR (2 up, 0 down); PMID 24561908
- SPARCL1 (SPARC like 1): ExTRI2; PMID 35136209
- SPP1 (secreted phosphoprotein 1): ExTRI2 (2 up, 0 down); PMID 33368310
- HOXC11 (homeobox C11): SIGNOR (2 up, 0 down); PMID 24561908
- CYP24A1 (cytochrome P450 family 24 subfamily A member 1): ExTRI2; PMID 31907922
- SMAD2 (SMAD family member 2): ExTRI2; PMID 31934088
- LCN2 (lipocalin 2): ExTRI2 (2 up, 0 down); PMID 35995279
- TAL1 (TAL bHLH transcription factor 1, erythroid differentiation factor): ExTRI2; PMID 22306297, 26944678
- KMT2B (lysine methyltransferase 2B): ExTRI2; PMID 28284523
- CDK5R1 (cyclin dependent kinase 5 regulatory subunit 1): ExTRI2; PMID 34633482
- POSTN (periostin): ExTRI2; PMID 38214211
- IL6R (interleukin 6 receptor): ExTRI2; PMID 26431949
- CXCR3 (C-X-C motif chemokine receptor 3): ExTRI2; PMID 37068788
- BCL2A1 (BCL2 related protein A1): ExTRI2; PMID 36720973
- HOXC6 (homeobox C6): SIGNOR (2 up, 0 down); PMID 24561908
- DKK1 (dickkopf Wnt signaling pathway inhibitor 1): ExTRI2; PMID 28130569, 22907667
- AR (androgen receptor): ExTRI2; PMID 35944897
- HOTAIRM1 (HOXA transcript antisense RNA, myeloid-specific 1): ExTRI2; PMID 35185915
- RBL2 (RB transcriptional corepressor like 2): ExTRI2; PMID 20650264
- HOXA7 (homeobox A7): SIGNOR (2 up, 0 down); PMID 24561908
- COL2A1 (collagen type II alpha 1 chain): ExTRI2 (2 up, 0 down); PMID 29171124, 27388528
- CYBB (cytochrome b-245 beta chain): ExTRI2 (2 up, 0 down); PMID 37140849
- HOXC8 (homeobox C8): SIGNOR (2 up, 0 down); PMID 24561908
- FGFR4 (fibroblast growth factor receptor 4): ExTRI2 (3 up, 0 down); PMID 37846441
- IL1B (interleukin 1 beta): ExTRI2 (3 up, 0 down); PMID 32566254, 32676696
- HLA-G (major histocompatibility complex, class I, G): ExTRI2; PMID 31131681
- HOXC13 (homeobox C13): SIGNOR (2 up, 0 down); PMID 24561908
- SOX2 (SRY-box transcription factor 2): ExTRI2 (4 up, 1 down); PMID 27132888, 35401817, 32427586, 36490339, 37768037
- ALOX15 (arachidonate 15-lipoxygenase): ExTRI2 (4 up, 0 down); PMID 24465480
- NR3C1 (nuclear receptor subfamily 3 group C member 1): ExTRI2; PMID 36897249

Repressed targets (47):
- ACAN (aggrecan): ExTRI2 (1 up, 2 down); PMID 29171124, 36871937, 35676242
- AKT1 (AKT serine/threonine kinase 1): ExTRI2; PMID 29551674
- AQP2 (aquaporin 2): ExTRI2; PMID 38164755
- ATF4 (activating transcription factor 4): ExTRI2 (0 up, 2 down); PMID 33633164
- BCL2 (BCL2 apoptosis regulator): ExTRI2 (1 up, 1 down); PMID 36720973, 30988391
- CCL2 (C-C motif chemokine ligand 2): ExTRI2; PMID 32047002
- CCND1 (cyclin D1): ExTRI2; PMID 37060821
- CDKN1A (cyclin dependent kinase inhibitor 1A): ExTRI2 (1 up, 3 down); PMID 29928692, 28968467, 30556125, 38164755, 32269126
- CDKN2A (cyclin dependent kinase inhibitor 2A): ExTRI2; PMID 29069809, 38164755
- CTNNB1 (catenin beta 1): ExTRI2; PMID 37060821
- CXCL3 (C-X-C motif chemokine ligand 3): ExTRI2 (0 up, 2 down); PMID 36306422
- DLG4 (discs large MAGUK scaffold protein 4): ExTRI2; PMID 23932971
- EFNB1 (ephrin B1): ExTRI2; PMID 30006524
- ELF4 (E74 like ETS transcription factor 4): SIGNOR (0 up, 3 down); PMID 29736013
- ELK3 (ETS transcription factor ELK3): SIGNOR (0 up, 3 down); PMID 29736013
- ENPP2 (ectonucleotide pyrophosphatase/phosphodiesterase 2): ExTRI2; PMID 31251802
- ERG (ETS transcription factor ERG): SIGNOR (0 up, 3 down); PMID 29736013
- ETS2 (ETS proto-oncogene 2, transcription factor): SIGNOR (0 up, 3 down); PMID 29736013
- ETV6 (ETS variant transcription factor 6): SIGNOR (0 up, 3 down); PMID 29736013
- EZH2 (enhancer of zeste 2 polycomb repressive complex 2 subunit): ExTRI2; PMID 28228601
- FLI1 (Fli-1 proto-oncogene, ETS transcription factor): SIGNOR (0 up, 3 down); PMID 29736013
- GSK3B (glycogen synthase kinase 3 beta): ExTRI2; PMID 37060821
- HOXA9 (homeobox A9): ExTRI2, SIGNOR (2 up, 1 down); PMID 24561908, 23534949
- IFNB1 (interferon beta 1): ExTRI2 (2 up, 1 down); PMID 28284523, 28887033
- IFNG (interferon gamma): ExTRI2; PMID 37546969
- IGF2 (insulin like growth factor 2): ExTRI2 (0 up, 2 down); PMID 35676242
- IL12RB2 (interleukin 12 receptor subunit beta 2): ExTRI2; PMID 37546969
- KDM6B (lysine demethylase 6B): ExTRI2; PMID 37078151
- KDR (kinase insert domain receptor): ExTRI2; PMID 29873146
- KL (klotho): ExTRI2 (1 up, 1 down); PMID 38164755
- MIF (macrophage migration inhibitory factor): ExTRI2; PMID 32977735
- MTOR (mechanistic target of rapamycin kinase): ExTRI2 (0 up, 2 down); PMID 29551674, 32346926
- MYC (MYC proto-oncogene, bHLH transcription factor): ExTRI2 (0 up, 3 down); PMID 37060821, 29533787, 37198323
- PPARG (peroxisome proliferator activated receptor gamma): ExTRI2; PMID 29873146
- PRDM1 (PR/SET domain 1): ExTRI2 (1 up, 1 down); PMID 30626691
- RAC1 (Rac family small GTPase 1): ExTRI2; PMID 34006303
- RUNX3 (RUNX family transcription factor 3): ExTRI2; PMID 29533787
- SLC12A1 (solute carrier family 12 member 1): ExTRI2; PMID 38164755
- SLC2A1 (solute carrier family 2 member 1): ExTRI2; PMID 30306561
- SOX9 (SRY-box transcription factor 9): ExTRI2 (1 up, 2 down); PMID 36871937, 29171124, 35676242, 27388528
- SPI1 (Spi-1 proto-oncogene): SIGNOR (0 up, 3 down); PMID 29736013
- SULT2A1 (sulfotransferase family 2A member 1): ExTRI2 (0 up, 2 down); PMID 34883214
- TAGLN (transgelin): ExTRI2; PMID 29873146
- TBX21 (T-box transcription factor 21): ExTRI2; PMID 37546969
- TFAM (transcription factor A, mitochondrial): ExTRI2; PMID 35676242
- TGFB1 (transforming growth factor beta 1): ExTRI2; PMID 35022315
- UTY (ubiquitously transcribed tetratricopeptide repeat containing, Y-linked): ExTRI2 (1 up, 2 down); PMID 22949634, 26999603

Targets with no sign in the literature, given a positive sign by the database's default rules (29):
- ACE2 (angiotensin converting enzyme 2): ExTRI2; PMID 37410700
- AUTS2 (activator of transcription and developmental regulator AUTS2): ExTRI2; PMID 37679762
- BCL6 (BCL6 transcription repressor): ExTRI2; PMID 33147467
- CEACAM1 (CEA cell adhesion molecule 1): ExTRI2; PMID 37410700
- CORO1A (coronin 1A): ExTRI2; PMID 30256410
- CXCR4 (C-X-C motif chemokine receptor 4): ExTRI2; PMID 28534508
- DICER1 (dicer 1, ribonuclease III): ExTRI2; PMID 31685800
- DPP4 (dipeptidyl peptidase 4): ExTRI2; PMID 37410700
- DPYD (dihydropyrimidine dehydrogenase): ExTRI2; PMID 27578004
- EMP1 (epithelial membrane protein 1): ExTRI2; PMID 37679762
- ESR1 (estrogen receptor 1): ExTRI2; PMID 28534508
- IGFBP3 (insulin like growth factor binding protein 3): ExTRI2; PMID 28228601
- KMT2A (lysine methyltransferase 2A): ExTRI2; PMID 22306297
- NPY (neuropeptide Y): ExTRI2; PMID 36268511
- POMC (proopiomelanocortin): ExTRI2; PMID 36268511
- PRDM14 (PR/SET domain 14): ExTRI2; PMID 25993097
- PROK2 (prokineticin 2): ExTRI2; PMID 29873146
- RPS6KA2 (ribosomal protein S6 kinase A2): ExTRI2; PMID 33337267
- RUNX1 (RUNX family transcription factor 1): ExTRI2; PMID 22306297
- SALL4 (spalt like transcription factor 4): ExTRI2; PMID 36877334
- SF1 (splicing factor 1): ExTRI2; PMID 36268511
- SNAI2 (snail family transcriptional repressor 2): ExTRI2; PMID 33291558
- TH (tyrosine hydroxylase): ExTRI2; PMID 36268511
- TRA2A (transformer 2 alpha homolog): ExTRI2; PMID 33337267
- TSIX (TSIX transcript, XIST antisense RNA): ExTRI2; PMID 25993097
- TWIST1 (twist family bHLH transcription factor 1): ExTRI2; PMID 33291558
- U2AF1 (U2 small nuclear RNA auxiliary factor 1): ExTRI2; PMID 33337267
- XIST (X inactive specific transcript): ExTRI2; PMID 25993097
- ZEB1 (zinc finger E-box binding homeobox 1): ExTRI2; PMID 33291558
